TRIM2
Organism: Homo sapiens

Complexes listed under this subunit:
- TRIM2 x2 [PDB; PDB:7b96, PDB:8a38, PDB:7qrv, PDB:7b2r]